guanosine aminohydrolase
KEGG reaction R02145

Equation:
Guanosine + H2O <=> Xanthosine + Ammonia

Compounds:
* H2O (C00001, H2O)
* Ammonia (C00014, NH3)
* Guanosine (C00387, C10H13N5O5)
* Xanthosine (C01762, C10H12N4O6)

Substrate-product pairs:
* Guanosine / Xanthosine (RC00204)

Pathways:
* Purine metabolism (map00230)
* Metabolic pathways (map01100)

Enzymes:
* guanosine deaminase (EC 3.5.4.15)

Orthologs:
* guanosine deaminase (GSDA, K28932): Arabidopsis AT5G28050

Cross-references:
* RHEA: 12864
